PELP1
Organism: Homo sapiens
Identifier: Q8IZL8
Protein name: Proline-, glutamic acid- and leucine-rich protein 1

Regulation collected from pathway and interaction resources:
SRC (Proto-oncogene tyrosine-protein kinase Src) acts on PELP1 [HPRD, NetPath, PhosphoPoint, PhosphoSite, REACH, RLIMS-P, Wang, iPTMnet; PMID 12415108, 15466214, 17194752, 20460518, 24967003]
ATM (Serine-protein kinase ATM) acts on PELP1 [PhosphoSite, REACH, SPIKE; PMID 17525332, 24786831, 25788226, 26997260]
CDK2 (Cyclin-dependent kinase 2) activates PELP1 [HPRD, PhosphoSite, SIGNOR, iPTMnet, phosphoELM; PMID 20807815]
CDK4 (Cyclin-dependent kinase 4) activates PELP1 [ELM, HPRD, PhosphoSite, SIGNOR, iPTMnet, phosphoELM; PMID 20807815]
MDN1 (Midasin) activates PELP1 [SIGNOR; PMID 27814492]
Signalling regulators without a cited paper, each acts on PELP1: ATR, PRKDC [PhosphoSite]
ESR1 (Estrogen receptor) induces transcription of PELP1 [ExTRI, RegNetwork, TRED, TRRUST, DoRothEA confidence A; PMID 15087130, 19605405]
DACH1 (Dachshund homolog 1) induces transcription of PELP1 [TRRUST, DoRothEA confidence D; PMID 19605405]
ESR2 (Estrogen receptor beta) induces transcription of PELP1 [ExTRI, TRRUST, DoRothEA confidence D; PMID 15087130]
FOXP3 (Forkhead box protein P3) regulates transcription of PELP1 [HTRIdb; PMID 20554955]
Phosphorylation at Ser477 by CDK4 [HPRD, PhosphoSite, SIGNOR, phosphoELM; PMID 20807815]; CDK2 [HPRD, PhosphoSite, phosphoELM]
Phosphorylation at Tyr920 by SRC [PhosphoSite, REACH, RLIMS-P; PMID 20460518, 24967003]
Phosphorylation at Ser991 by CDK4 [SIGNOR; PMID 20807815]; CDK2 [PhosphoSite, SIGNOR; PMID 20807815]
Phosphorylation at Ser1033 by ATM [PhosphoSite, REACH; PMID 26997260]; PRKDC [PhosphoSite]; ATR [PhosphoSite]
Binding partners, no direction known: AR [HPRD, NetPath, Wang; PMID 12415108, 15466214, 17192406]; BAG6 [HPRD, SPIKE; PMID 16169070]; ESR1 [Cui2007, HINT, HPRD, Wang; PMID 14963108, 21182205, 36351913, 11481323]; ESR2 [HPRD, SPIKE; PMID 12415108]; HGS [HPRD, Lit-BM-17; PMID 16352611]; NPM1 [HINT, IntAct; PMID 21326211, 33961781]; SENP3 [HINT, IntAct; PMID 21326211, 22872859, 33961781, 36351913]; SMAD9 [HPRD, SPIKE; PMID 15231748]; SUMO2 [HINT, Lit-BM-17; PMID 19394292, 21326211, 32786267, 16169070]; TEX10 [HINT, IntAct; PMID 21326211, 33961781, 36351913, 37410842]; TOM1L1 [HPRD, SPIKE; PMID 16169070]; WDR18 [HINT, IntAct; PMID 21326211, 22872859, 33961781, 36351913, 37410842, 30021884]

Intercellular roles and location: intracellular
NetPath pathways: Androgen receptor (AR)